Reaction: leukotriene B4 [side 1] = leukotriene B4 [side 2]
Mass and charge balanced. Transport between compartments.
Compounds:
- leukotriene B4 (MNXM1368516; chebi:57461), C20H31O4, charge -1, SMILES CCCCC/C=C\C[C@@H](O)/C=C/C=C/C=C\[C@@H](O)CCCC(=O)[O-]

The same reaction in each source database:
- BiGG: Leukotriene B4(1-) [model boundary] = Leukotriene B4(1-) [extracellular]
- BiGG: Leukotriene B4(1-) [peroxisome] = Leukotriene B4(1-) [cytosol]
- BiGG: Leukotriene B4(1-) [cytosol] = Leukotriene B4(1-) [extracellular]
- BiGG: Leukotriene B4(1-) [endoplasmic reticulum] = Leukotriene B4(1-) [cytosol]
- VMH: leukotriene B4(1-) [cytosol] => leukotriene B4(1-) [peroxisome]
- VMH: leukotriene B4(1-) [extracellular] => leukotriene B4(1-) [cytosol]
- VMH: leukotriene B4(1-) [cytosol] => leukotriene B4(1-) [endoplasmic reticulum]

Names: Leukotriene B4 exchange; HMR 1104; Leukotriene B4 transmembrane (homo sapiens) transport; Leukotriene intracellular transport

Source identifiers: BiGG EX_leuktrB4_e, BiGG HMR_1104, BiGG LEUKTRB4t, BiGG LEUKTRB4tr, VMH HMR_1104, VMH LEUKTRB4t, VMH LEUKTRB4tr
MetaNetX MNXR101045
